# N-acylglucosamine-6-phosphate 2-epimerase
KEGG ortholog K01788
Symbol: nanE
EC: 5.1.3.9

Reactions catalysed:
- N-Acetyl-D-glucosamine 6-phosphate <=> N-Acetyl-D-mannosamine 6-phosphate (R02087)

Pathways:
- Amino sugar and nucleotide sugar metabolism (map00520)
- Metabolic pathways (map01100)

Functional classification:
- Enzymes > 5. Isomerases > 5.1  Racemases and epimerases > 5.1.3  Acting on carbohydrates and derivatives > 5.1.3.9  N-acylglucosamine-6-phosphate 2-epimerase

Genes in model organisms:
- Escherichia coli K-12 MG1655: nanE

Cross-references:
- COG: COG3010
- GO: 0047465

References:
- Plumbridge J and Vimr E. Convergent pathways for utilization of the amino sugars N-acetylglucosamine, N-acetylmannosamine, and N-acetylneuraminic acid by Escherichia coli. J Bacteriol 181:47-54 (1999) PMID:9864311
